Reaction: H2O + Maltotetraose <-> beta-D-Glucose + Maltotriose (SABIO-RK)

Athelia rolfsii: glucan 1,4-alpha-glucosidase (EC 3.2.1.3). Source: Purification and properties of the raw-starch-digesting glucoamylases from Corticium rolfsii (PMID 9802217).
  Maltotetraose + H2O => Maltotriose + beta-D-Glucose; rate law Michaelis-Menten; pH 4.5, 30 °C; Km(Maltotetraose) 9.5e-05 M, Vmax 0.1117 g/(s g
  Maltotetraose + H2O => Maltotriose + beta-D-Glucose; rate law Michaelis-Menten; pH 4.5, 30 °C; Km(Maltotetraose) 8.8e-05 M, Vmax 0.1083 g/(s g
  H2O + Maltotetraose => beta-D-Glucose + Maltotriose; rate law Michaelis-Menten; pH 4.5, 30 °C; Km(Maltotetraose) 8.2e-05 M, Vmax 0.145 g/(s g
  H2O + Maltotetraose => Maltotriose + beta-D-Glucose; rate law Michaelis-Menten; pH 4.5, 30 °C; Vmax 0.1483 g/(s g, Km(Maltotetraose) 8.3e-05 M
Athelia rolfsii: glucan 1,4-alpha-glucosidase (EC 3.2.1.3), Q12596. Source: Purification and properties of the raw-starch-digesting glucoamylases from Corticium rolfsii (PMID 9802217).
  H2O + Maltotetraose => beta-D-Glucose + Maltotriose; rate law Michaelis-Menten; pH 4.5, 30 °C; Vmax 0.1117 g/(s g, Km(Maltotetraose) 9.5e-05 M
Bacteroides thetaiotaomicron: glucan 1,4-alpha-glucosidase (EC 3.2.1.3).
  Maltotetraose + H2O => Maltotriose + beta-D-Glucose; rate law Michaelis-Menten; recombinant; pH 6.5, 37 °C; concentration(unknown compound) 2.4e-09 to 1.2e-08 M, Km(Maltotetraose) 0.00064 ± 7e-05 M, kcat 321 ± 15 s^-1, kcat/Km(Maltotetraose) 5.04e+05 M^-1 s^-1
Clostridium sp.: glucan 1,4-alpha-glucosidase (EC 3.2.1.3).
  H2O + Maltotetraose => Maltotriose + beta-D-Glucose; recombinant; pH 4.5, 25 °C; kcat 59.47 ± 1.64 s^-1, Km(Maltotetraose) 0.00027 ± 2e-05 M
Solanum tuberosum: alpha-glucosidase (EC 3.2.1.20), mal2 (Q9LEC9). Source: Copy-DNA cloning and characterisation of a potato alpha-glucosidase: expression in Escherichia coli and effects of down-regulation in transgenic potato (PMID 11469591).
  H2O + Maltotetraose => beta-D-Glucose + Maltotriose; tissue stolon; recombinant; pH 6.8, 30 °C; concentration(unknown compound) 0.015 mg/ml, kcat 74.6 s^-1, concentration(Maltotetraose) 0.001 to 0.1 M, Km(Maltotetraose) 0.0037 M